Pathway figure: Autism spectrum disorders (ASD) candidate genes cluster into functional networks, and the two most prominent are synapse structure/function and protein translational control
Paper: RELN Mutations in Autism Spectrum Disorder. Dawn B. Lammert, et al. Front Cell Neurosci. 2016;10:84. PMC4814460, F1
Candidate Homo sapiens genes, from OCR of the figure and alias matching: DAB1, TSC2, TSC1, RHEB, MTOR

Caption: Autism spectrum disorders (ASD) candidate genes cluster into functional networks, and the two most prominent are synapse structure/function and protein translational control. The Reelin-signaling pathway intersects both of these networks. Reelin binds its receptors ApoER2 and very-low-density-lipoprotein receptor (VLDLR). The adapter protein Dab1 binds the cytoplasmic NPXY motif of the receptors and is phosphorylated by Src family kinases. This reciprocally activates Src, which leads to phosphorylation of the NMDA receptor (NMDAR) as well as downstream AKT/PI3K signaling that intersects the mTOR pathway.
